Pathway: alpha-ribazole biosynthesis
Organism: Citrifermentans bemidjiense (strain ATCC BAA-1014 / DSM 16622 / JCM 12645 / Bem) (Geobacter bemidjiensis)

Class: Nucleoside biosynthesis

Sub-pathway: alpha-ribazole from 5,6-dimethylbenzimidazole
Step 1 of 2: Nicotinate-nucleotide--dimethylbenzimidazole phosphoribosyltransferase, gene cobT (Gbem_3813), UniProt B5EEL9, EC 2.4.2.21
  5,6-dimethylbenzimidazole + nicotinate beta-D-ribonucleotide = alpha-ribazole 5'-phosphate + nicotinate + H(+) [RHEA:11196]
  Function: Catalyzes the synthesis of alpha-ribazole-5'-phosphate from nicotinate mononucleotide (NAMN) and 5,6-dimethylbenzimidazole (DMB).
  Evidence for the pathway: by sequence model
